Data on one enzyme class from the literature (BRENDA) (part 2 of 3)

Ki:
- 0.17 mM for NADPH (with 0.08 mM 2,6-dichlorophenolindophenol as cosubstrate, at pH 7.5 and 25°C); Pseudomonas aeruginosa [Reis 2019]
- 0.2 mM for NADPH (with 0.06 mM 2,6-dichlorophenolindophenol as cosubstrate, at pH 7.5 and 25°C); Pseudomonas aeruginosa [Reis 2019]

IC50:
- 0.0015 mM for Colchicine (pH not specified in the publication, temperature not specified in the publication); Camelus sp. [Alharbi 2014]
- 0.061 mM for emodin (pH not specified in the publication, temperature not specified in the publication); Rattus norvegicus [Shukla 2020]

KM:
- Michaelis-Menten steady-state kinetics. For NfsA the oxidative half-reaction (i.e., the reoxidation of FMNHby the oxidant substrate) is a rate-limiting step, because the values of kcat at infinite concentrations of tetryl or 2,4,6-trinitrotoluene are substantially lower than the lowest rate of the reductive half reaction (the reduction of FMN by NADPH) measured in the preliminary rapid reaction experiments. Stopped-flow and single-turnover measurements. The flavoenzymes reducing quinones in a two-electron way possess a highly unstable semiquinone state, i.e., the redox potential of flavin semiquinone/dihydroflavin couple is more positive than the potential of flavin/semiquinone couple, thermodynamics, overview; Escherichia coli [Valiauga 2017]
- stopped-flow and laser-flash photolysis kinetic analyses, steady-state kinetics; Synechocystis sp. [Hervas 2012]
- 0.00065 mM for 9,10-phenanthrenequinone (pH 7.5); Arabidopsis thaliana [Mano 2000]
- 0.0009 mM for 5,8-Dihydroxy-1,4-naphthoquinone (pH 7.0, 25°C); Escherichia coli [Valiauga 2017]
- 0.0012 mM for dibromothymoquinone (pH 7.5, 10°C); Synechocystis sp. [Hervas 2012]
- 0.0013 mM for 2,5-dimethyl-4-benzoquinone (pH 7.5, 10°C); Synechocystis sp. [Hervas 2012]
- 0.0015 mM for 9,10-phenanthrenequinone (pH 7.5); Homo sapiens [Fernandez 2007]
- 0.0016 mM for 5-hydroxy-1,4-naphthoquinone (pH 7.0, 25°C); Escherichia coli [Valiauga 2017]
- 0.0024 mM for 1,2-naphthoquinone; Camelus dromedarius [Duhaiman 1996e]
- 0.0025 mM for NADPH (pH 7.5, cosubstrate: 9,10-phenanthrenequinone); Arabidopsis thaliana [Mano 2000]
- 0.0028 mM for duroquinone (pH 7.5, 10°C); Synechocystis sp. [Hervas 2012]
- 0.004 mM for 9,10-phenanthrenequinone (pH 7.5); Saccharomyces cerevisiae [Fernandez 2007]
- 0.005 mM for NADPH; Cavia porcellus [Rao 1992a]
- 0.005 mM for NADPH (pH 7, 25°C, wild-type); Homo sapiens [Porte 2011]
- 0.005 mM for NADPH (pH 7.5); Homo sapiens [Fernandez 2007]
- 0.0057 mM for menadione (pH 7.5, 10°C); Synechocystis sp. [Hervas 2012]
- 0.0064 mM for 2-hydroxy-3-methyl-1,4-naphthoquinone (pH 7.0, 25°C); Escherichia coli [Valiauga 2017]
- 0.0066 mM for 2-Hydroxy-1,4-naphthoquinone (pH 7.0, 25°C); Escherichia coli [Valiauga 2017]
- 0.0069 mM for NADPH; Camelus dromedarius [Duhaiman 1995, Duhaiman 1996e]
- 0.007 mM for 1,4-dihydroxy-9,10-anthraquinone (pH 7.0, 25°C); Escherichia coli [Valiauga 2017]
- 0.007 mM for NADPH; Camelus dromedarius [Duhaiman 1996c]
- 0.008 mM for 2-methyl-1,4-benzoquinone (pH 7.0, 25°C); Escherichia coli [Valiauga 2017]
- 0.009 mM for 1,2-naphthoquinone (pH 7.5); Saccharomyces cerevisiae [Fernandez 2007]
- 0.01 mM for 9,10-phenanthrenequinone; Cavia porcellus [Rao 1992a]
- 0.011 mM for 1,4-benzoquinone (pH 7.0, 25°C); Escherichia coli [Valiauga 2017]
- 0.011 mM for 5-hydroxy-1,4-naphthoquinone (pH 7.5); Arabidopsis thaliana [Mano 2000]
- 0.0118 mM for NADPH (pH not specified in the publication, temperature not specified in the publication); Rattus norvegicus [Shukla 2020]
- 0.0119 mM for coenzyme Q10 (pH 7.5, 10°C); Synechocystis sp. [Hervas 2012]
- 0.012 mM for 9,10-phenanthrenequinone (pH 7.0, 25°C); Escherichia coli [Valiauga 2017]
- 0.012 mM for NADPH (with 0.06 mM 2,6-dichlorophenolindophenol as cosubstrate, at pH 7.5 and 25°C); Pseudomonas aeruginosa [Reis 2019]
- 0.013 mM for 9,10-phenanthrenequinone (pH 7.5); Cavia porcellus [Mano 2000]
- 0.013 mM for nifurtimox; Trypanosoma cruzi [Uchiyama 2005]
- 0.013 mM for oxidized 2,6-dichlorophenolindophenol; Camelus dromedarius [Duhaiman 1996e]
- 0.015 mM for 1,8-dihydroxy-9,10-anthraquinone (pH 7.0, 25°C); Escherichia coli [Valiauga 2017]
- 0.015 mM for NADPH (pH 7, 25°C, mutant T59F); Homo sapiens [Porte 2011]
- 0.0153 mM for oxidized 2,6-dichlorophenolindophenol; Camelus dromedarius [Duhaiman 1996c]
- 0.016 mM for 2,6-dimethyl-1,4-benzoquinone (pH 7.0, 25°C); Escherichia coli [Valiauga 2017]
- 0.016 mM for NADPH (with 0.08 mM 2,6-dichlorophenolindophenol as cosubstrate, at pH 7.5 and 25°C); Pseudomonas aeruginosa [Reis 2019]
- 0.016 mM for riboflavin (pH 7.0, 25°C); Escherichia coli [Valiauga 2017]
- 0.017 mM for 9,10-phenanthrenequinone; Camelus dromedarius [Duhaiman 1995, Duhaiman 1996e]
- 0.019 mM for menadione; Trypanosoma cruzi [Uchiyama 2005]
- 0.02 mM for Ferricytochrome (pH 7.5); Arabidopsis thaliana [Mano 2000]
- 0.022 mM for 2,3-dichloro-1,4-naphthoquinone (pH 7.0, 25°C); Escherichia coli [Valiauga 2017]
- 0.0237 mM for 2-Hydroxy-1,4-naphthoquinone (pH 7.5, 10°C); Synechocystis sp. [Hervas 2012]
- 0.025 mM for decyl-plastoquinone (pH 7.5); Arabidopsis thaliana [Mano 2000]
- 0.027 mM for 5-hydroxy-1,4-naphthoquinone; Cavia porcellus [Rao 1992a]
- 0.027 mM for 5-hydroxy-1,4-naphthoquinone (pH 7.5); Cavia porcellus [Mano 2000]
- 0.029 mM for 1,2-naphthoquinone (pH 7.5); Homo sapiens [Fernandez 2007]
- 0.0299 mM for 9,10-phenanthrenequinone (pH 7.8, 25°C); Homo sapiens [Kim 2021]
- 0.03 mM for komaroviquinone; Trypanosoma cruzi [Uchiyama 2005]
- 0.0315 mM for NADPH (pH 7.5, 10°C); Synechocystis sp. [Hervas 2012]
- 0.033 mM for 1,4-Naphthoquinone (pH 7.0, 25°C); Escherichia coli [Valiauga 2017]
- 0.0345 mM for anthraquinone-2-sulfonate (pH 7.5, 10°C); Synechocystis sp. [Hervas 2012]
- 0.035 mM for 3-buten-2-one (pH 7, 25°C, wild-type); Homo sapiens [Porte 2011]
- 0.039 mM for dichlorophenolindophenol (pH not specified in the publication, temperature not specified in the publication); Rattus norvegicus [Shukla 2020]
- 0.0491 mM for 9,10-phenanthrenequinone (pH 7.5, 25°C); Staphylococcus aureus [Maruyama 2003]
- 0.05 mM for 3-nonen-2-one (pH 7, 25°C, mutant T53F); Homo sapiens [Porte 2011]
- 0.06 mM for 3-buten-2-one (pH 7, 25°C, mutant T59F); Homo sapiens [Porte 2011]
- 0.06 mM for 3-penten-2-one (pH 7, 25°C, mutant T53F); Homo sapiens [Porte 2011]
- 0.06 mM for NADPH (pH 7, 25°C, mutant T53F); Homo sapiens [Porte 2011]
- 0.065 mM for 1,4-benzoquinone; Camelus dromedarius [Duhaiman 1996e]
- 0.07 mM for NADPH (pH 7.5); Saccharomyces cerevisiae [Fernandez 2007]
- 0.074 mM for 5-hydroxy-1,4-naphthoquinone (with NADPH as cosubstrate, at pH 7.5 and 25°C); Pseudomonas aeruginosa [Reis 2019]
- 0.074 mM for 9,10-anthraquinone-2-sulfonic acid (pH 7.0, 25°C); Escherichia coli [Valiauga 2017]
- 0.08 mM for 4-hydroxy-2-hexenal (pH 7, 25°C, mutant T53F); Homo sapiens [Porte 2011]
- 0.1 mM for 1,4-Naphthoquinone (with NADPH as cosubstrate, at pH 7.5 and 25°C); Pseudomonas aeruginosa [Reis 2019]
- 0.13 mM for 2-hexenal (pH 7, 25°C, mutant T53F); Homo sapiens [Porte 2011]
- 0.13 mM for 2-methyl-1,4-naphthoquinone (pH 7.0, 25°C); Escherichia coli [Valiauga 2017]
- 0.13 mM for 3-buten-2-one (pH 7, 25°C, mutant T53F); Homo sapiens [Porte 2011]
- 0.13 mM for 4-hydroxy-2-hexenal (pH 7, 25°C, wild-type); Homo sapiens [Porte 2011]
- 0.143 mM for 1,4-benzoquinone; Cavia porcellus [Rao 1992a]
- 0.143 mM for 1,4-benzoquinone (pH 7.5); Cavia porcellus [Mano 2000]
- 0.152 mM for 1,4-benzoquinone (pH 7.5); Arabidopsis thaliana [Mano 2000]
- 0.23 mM for 2-methyl-1,4-naphthoquinone (with NADPH as cosubstrate, at pH 7.5 and 25°C); Pseudomonas aeruginosa [Reis 2019]
- 0.23 mM for NADH (with 0.08 mM 2,6-dichlorophenolindophenol as cosubstrate, at pH 7.5 and 25°C); Pseudomonas aeruginosa [Reis 2019]
- 0.24 mM for NADH (with 0.06 mM 2,6-dichlorophenolindophenol as cosubstrate, at pH 7.5 and 25°C); Pseudomonas aeruginosa [Reis 2019]
- 0.26 mM for 1,4-Naphthoquinone; Camelus dromedarius [Duhaiman 1996e]
- 0.37 mM for 1,4-benzoquinone (with NADPH as cosubstrate, at pH 7.5 and 25°C); Pseudomonas aeruginosa [Reis 2019]
- 0.482 mM for 2-nonenal (pH 7, 25°C, wild-type); Homo sapiens [Porte 2011]
- 0.5 mM for 2,3,4,6-tetramethyl-1,4-benzoquinone (with NADPH as cosubstrate, at pH 7.5 and 25°C); Pseudomonas aeruginosa [Reis 2019]
- 0.5 mM for 2,3-dimethoxy-5-methyl-1,4-benzoquinone (with NADPH as cosubstrate, at pH 7.5 and 25°C); Pseudomonas aeruginosa [Reis 2019]
- 0.535 mM for 3-penten-2-one (pH 7, 25°C, wild-type); Homo sapiens [Porte 2011]
- 0.55 mM for 4-hydroxy-2-nonenal (pH 7, 25°C, wild-type); Homo sapiens [Porte 2011]
- 0.86 mM for propenal (pH 7, 25°C, mutant T59F); Homo sapiens [Porte 2011]
- 0.94 mM for 3-nonen-2-one (pH 7, 25°C, wild-type); Homo sapiens [Porte 2011]
- 1.1 mM for tetramethyl-1,4-benzoquinone (pH 7.0, 25°C); Escherichia coli [Valiauga 2017]
- 1.26 mM for 4-hydroxy-2-hexenal (pH 7, 25°C, mutant T59F); Homo sapiens [Porte 2011]
- 1.45 mM for propenal (pH 7, 25°C, wild-type); Homo sapiens [Porte 2011]
- 2.3 mM for propenal (pH 7, 25°C, mutant T53F); Homo sapiens [Porte 2011]
- 2.5 mM for 2,6-dimethoxy-1,4-benzoquinone (with NADPH as cosubstrate, at pH 7.5 and 25°C); Pseudomonas aeruginosa [Reis 2019]
- 5.45 mM for 2-hexenal (pH 7, 25°C, wild-type); Homo sapiens [Porte 2011]
- 6.12 mM for 2-hexenal (pH 7, 25°C, mutant T59F); Homo sapiens [Porte 2011]
- 8.6 mM for 2-pentenal (pH 7, 25°C, wild-type); Homo sapiens [Porte 2011]

kcat:
- 0.01 s-1 for NADH (with O2 cosubstrate, at pH 7.5 and 25°C); Pseudomonas aeruginosa [Reis 2019]
- 0.03 s-1 for Ferricytochrome (pH 7.5); Arabidopsis thaliana [Mano 2000]
- 0.1 s-1 for decyl-plastoquinone (pH 7.5); Arabidopsis thaliana [Mano 2000]
- 0.11 s-1 for 2-nonenal (pH 7, 25°C, wild-type); Homo sapiens [Porte 2011]
- 0.12 s-1 for NADPH (with O2 cosubstrate, at pH 7.5 and 25°C); Pseudomonas aeruginosa [Reis 2019]
- 0.16 s-1 for 3-buten-2-one (pH 7, 25°C, wild-type); Homo sapiens [Porte 2011]
- 0.2 s-1 for 2-pentenal (pH 7, 25°C, wild-type); Homo sapiens [Porte 2011]
- 0.2 s-1 for 3-penten-2-one (pH 7, 25°C, wild-type); Homo sapiens [Porte 2011]
- 0.21 s-1 for 3-nonen-2-one (pH 7, 25°C, wild-type); Homo sapiens [Porte 2011]
- 0.28 s-1 for 2-hexenal (pH 7, 25°C, wild-type); Homo sapiens [Porte 2011]
- 0.28 s-1 for 3-buten-2-one (pH 7, 25°C, mutant T59F); Homo sapiens [Porte 2011]
- 0.36 s-1 for 2-hexenal (pH 7, 25°C, mutant T59F); Homo sapiens [Porte 2011]
- 0.37 s-1 for 5-Hydroxy-2-methyl-1,4-naphthoquinone (pH 7.5); Cavia porcellus [Mano 2000]
- 0.7 s-1 for 1,4-dihydroxy-9,10-anthraquinone (pH 7.0, 25°C); Escherichia coli [Valiauga 2017]
- 0.97 s-1 for 3-buten-2-one (pH 7, 25°C, mutant T53F); Homo sapiens [Porte 2011]
- 1 s-1 for 1,4-Naphthoquinone (pH 7.5); Cavia porcellus [Mano 2000]
- 1.13 s-1 for 9,10-phenanthrenequinone (pH 7.8, 25°C); Homo sapiens [Kim 2021]
- 1.15 s-1 for 4-hydroxy-2-nonenal (pH 7, 25°C, wild-type); Homo sapiens [Porte 2011]
- 1.25 s-1 for propenal (pH 7, 25°C, mutant T59F); Homo sapiens [Porte 2011]
- 1.33 s-1 for 4-hydroxy-2-hexenal (pH 7, 25°C, wild-type); Homo sapiens [Porte 2011]
- 1.4 s-1 for 9,10-anthraquinone-2-sulfonic acid (pH 7.0, 25°C); Escherichia coli [Valiauga 2017]
- 1.5 s-1 for dichlorophenolindophenol (pH 7.5); Cavia porcellus [Mano 2000]
- 1.6 s-1 for 1,8-dihydroxy-9,10-anthraquinone (pH 7.0, 25°C); Escherichia coli [Valiauga 2017]
- 1.66 s-1 for propenal (pH 7, 25°C, wild-type); Homo sapiens [Porte 2011]
- 1.9 s-1 for 5-hydroxy-1,4-naphthoquinone (pH 7.5); Arabidopsis thaliana [Mano 2000]
- 10 s-1 for 9,10-phenanthrenequinone; Cavia porcellus [Rao 1992a]
- 11 s-1 for 2-Hydroxy-1,4-naphthoquinone (pH 7.5, 10°C); Synechocystis sp. [Hervas 2012]
- 12 s-1 for 1,4-benzoquinone (pH 7.5); Arabidopsis thaliana [Mano 2000]
- 12 s-1 for 5,8-Dihydroxy-1,4-naphthoquinone (pH 7.0, 25°C); Escherichia coli [Valiauga 2017]
- 12 s-1 for NADH (with 0.08 mM 2,6-dichlorophenolindophenol as cosubstrate, at pH 7.5 and 25°C); Pseudomonas aeruginosa [Reis 2019]
- 13 s-1 for NADH (with 0.06 mM 2,6-dichlorophenolindophenol as cosubstrate, at pH 7.5 and 25°C); Pseudomonas aeruginosa [Reis 2019]
- 15 s-1 for 2,3,4,6-tetramethyl-1,4-benzoquinone (with NADPH as cosubstrate, at pH 7.5 and 25°C); Pseudomonas aeruginosa [Reis 2019]
- 15 s-1 for NADPH (with 0.06 mM 2,6-dichlorophenolindophenol as cosubstrate, at pH 7.5 and 25°C); Pseudomonas aeruginosa [Reis 2019]
- 16 s-1 for NADPH (with 0.08 mM 2,6-dichlorophenolindophenol as cosubstrate, at pH 7.5 and 25°C); Pseudomonas aeruginosa [Reis 2019]
- 19 s-1 for 9,10-phenanthrenequinone (pH 7.5); Cavia porcellus [Mano 2000]
- 2.16 s-1 for 4-hydroxy-2-hexenal (pH 7, 25°C, mutant T59F); Homo sapiens [Porte 2011]
- 2.2 s-1 for 9,10-phenanthrenequinone (pH 7.5); Homo sapiens [Fernandez 2007]
- 2.5 s-1 for tetramethyl-1,4-benzoquinone (pH 7.0, 25°C); Escherichia coli [Valiauga 2017]
- 2.6 s-1 for 5-hydroxy-1,4-naphthoquinone; Cavia porcellus [Rao 1992a]
- 2.66 s-1 for 3-penten-2-one (pH 7, 25°C, mutant T53F); Homo sapiens [Porte 2011]
- 2.8 s-1 for 1,2-naphthoquinone (pH 7.5); Homo sapiens [Fernandez 2007]
- 22 s-1 for 5-hydroxy-1,4-naphthoquinone (pH 7.0, 25°C); Escherichia coli [Valiauga 2017]
- 25 s-1 for duroquinone (pH 7.5, 10°C); Synechocystis sp. [Hervas 2012]
- 26 s-1 for menadione (pH 7.5, 10°C); Synechocystis sp. [Hervas 2012]
- 3 s-1 for 1,4-Naphthoquinone (pH 7.5); Arabidopsis thaliana [Mano 2000]
- 3-6 s-1 for 2-methyl-1,4-naphthoquinone (pH 7.0, 25°C); Escherichia coli [Valiauga 2017]
- 3.11 s-1 for 3-nonen-2-one (pH 7, 25°C, mutant T53F); Homo sapiens [Porte 2011]
- 3.4 s-1 for 1,4-benzoquinone; Cavia porcellus [Rao 1992a]
- 3.67 s-1 for 4-hydroxy-2-hexenal (pH 7, 25°C, mutant T53F); Homo sapiens [Porte 2011]
- 3.8 s-1 for 5-hydroxy-2-methyl-1,4-naphtoquinone (pH 7.5); Arabidopsis thaliana [Mano 2000]
- 35 s-1 for dibromothymoquinone (pH 7.5, 10°C); Synechocystis sp. [Hervas 2012]
- 36.7 s-1 for 2,5-dimethyl-4-benzoquinone (pH 7.5, 10°C); Synechocystis sp. [Hervas 2012]
- 39 s-1 for 1,2-naphthoquinone (pH 7.5); Cavia porcellus [Mano 2000]
- 39.74 s-1 for propenal (pH 7, 25°C, mutant T53F); Homo sapiens [Porte 2011]
- 4.17 s-1 for 1,2-naphthoquinone (pH 7.5); Saccharomyces cerevisiae [Fernandez 2007]
- 4.17 s-1 for 9,10-phenanthrenequinone (pH 7.5); Saccharomyces cerevisiae [Fernandez 2007]
- 4.2 s-1 for riboflavin (pH 7.0, 25°C); Escherichia coli [Valiauga 2017]
- 4.9 s-1 for 5-hydroxy-1,4-naphthoquinone (pH 7.5); Cavia porcellus [Mano 2000]
- 41 s-1 for 2,6-dimethoxy-1,4-benzoquinone (with NADPH as cosubstrate, at pH 7.5 and 25°C); Pseudomonas aeruginosa [Reis 2019]
- 46 s-1 for 1,4-Naphthoquinone (pH 7.0, 25°C); Escherichia coli [Valiauga 2017]
- 5 s-1 for coenzyme Q10 (pH 7.5, 10°C); Synechocystis sp. [Hervas 2012]
- 5.9 s-1 for 1,4-benzoquinone (pH 7.5); Cavia porcellus [Mano 2000]
- 51 s-1 for 2,6-dimethyl-1,4-benzoquinone (pH 7.0, 25°C); Escherichia coli [Valiauga 2017]
- 54 s-1 for 1,2-naphthoquinone (pH 7.5); Arabidopsis thaliana [Mano 2000]
- 54 s-1 for 2-methyl-1,4-benzoquinone (pH 7.0, 25°C); Escherichia coli [Valiauga 2017]
- 54 s-1 for 9,10-phenanthrenequinone (pH 7.0, 25°C); Escherichia coli [Valiauga 2017]
- 56 s-1 for 2-hydroxy-3-methyl-1,4-naphthoquinone (pH 7.0, 25°C); Escherichia coli [Valiauga 2017]
- 61 s-1 for 2,3-dichloro-1,4-naphthoquinone (pH 7.0, 25°C); Escherichia coli [Valiauga 2017]
- 62 s-1 for 1,4-benzoquinone (pH 7.0, 25°C); Escherichia coli [Valiauga 2017]
- 63 s-1 for 2-methyl-1,4-naphthoquinone (with NADPH as cosubstrate, at pH 7.5 and 25°C); Pseudomonas aeruginosa [Reis 2019]
- 66 s-1 for 2,3-dimethoxy-5-methyl-1,4-benzoquinone (with NADPH as cosubstrate, at pH 7.5 and 25°C); Pseudomonas aeruginosa [Reis 2019]
- 7.5 s-1 for dichlorophenolindophenol (pH 7.5); Arabidopsis thaliana [Mano 2000]
- 72 s-1 for 2-Hydroxy-1,4-naphthoquinone (pH 7.0, 25°C); Escherichia coli [Valiauga 2017]
- 73.27 s-1 for 2-hexenal (pH 7, 25°C, mutant T53F); Homo sapiens [Porte 2011]
- 80 s-1 for 1,4-Naphthoquinone (with NADPH as cosubstrate, at pH 7.5 and 25°C); Pseudomonas aeruginosa [Reis 2019]
- 82 s-1 for 5-hydroxy-1,4-naphthoquinone (with NADPH as cosubstrate, at pH 7.5 and 25°C); Pseudomonas aeruginosa [Reis 2019]
- 87 s-1 for 1,4-benzoquinone (with NADPH as cosubstrate, at pH 7.5 and 25°C); Pseudomonas aeruginosa [Reis 2019]
- 9.4 s-1 for anthraquinone-2-sulfonate (pH 7.5, 10°C); Synechocystis sp. [Hervas 2012]
- 90 s-1 for 1,4-benzoquinone (at pH 7.5 and 25°C); Pseudomonas aeruginosa [Reis 2019]
- 98 s-1 for 9,10-phenanthrenequinone (pH 7.5); Arabidopsis thaliana [Mano 2000]

kcat/KM:
- 0.0016 mM-1 s-1 for 2-hexenal (pH 7, 25°C, mutant T53F); Homo sapiens [Porte 2011]
- 0.016 mM-1 s-1 for 3-nonen-2-one (pH 7, 25°C, mutant T53F); Homo sapiens [Porte 2011]
- 0.023 mM-1 s-1 for 2-pentenal (pH 7, 25°C, wild-type); Homo sapiens [Porte 2011]
- 0.023 mM-1 s-1 for 4-hydroxy-2-hexenal (pH 7, 25°C, mutant T53F); Homo sapiens [Porte 2011]
- 0.025 mM-1 s-1 for 3-penten-2-one (pH 7, 25°C, mutant T53F); Homo sapiens [Porte 2011]
- 0.051 mM-1 s-1 for 2-hexenal (pH 7, 25°C, wild-type); Homo sapiens [Porte 2011]
- 0.058 mM-1 s-1 for propenal (pH 7, 25°C, mutant T53F); Homo sapiens [Porte 2011]
- 0.06 mM-1 s-1 for 2-hexenal (pH 7, 25°C, mutant T59F); Homo sapiens [Porte 2011]
- 0.13 mM-1 s-1 for 3-buten-2-one (pH 7, 25°C, mutant T53F); Homo sapiens [Porte 2011]
- 0.23 mM-1 s-1 for 2-nonenal (pH 7, 25°C, wild-type); Homo sapiens [Porte 2011]
- 0.23 mM-1 s-1 for 3-nonen-2-one (pH 7, 25°C, wild-type); Homo sapiens [Porte 2011]
- 0.36 mM-1 s-1 for 3-penten-2-one (pH 7, 25°C, wild-type); Homo sapiens [Porte 2011]
- 1.16 mM-1 s-1 for propenal (pH 7, 25°C, wild-type); Homo sapiens [Porte 2011]
- 1.5 mM-1 s-1 for propenal (pH 7, 25°C, mutant T59F); Homo sapiens [Porte 2011]
- 1.66 mM-1 s-1 for 4-hydroxy-2-hexenal (pH 7, 25°C, mutant T59F); Homo sapiens [Porte 2011]
- 10.21 mM-1 s-1 for 4-hydroxy-2-hexenal (pH 7, 25°C, wild-type); Homo sapiens [Porte 2011]
- 100 mM-1 s-1 for 1,4-dihydroxy-9,10-anthraquinone (pH 7.0, 25°C); Escherichia coli [Valiauga 2017]
- 1000 mM-1 s-1 for NADPH (with 0.08 mM 2,6-dichlorophenolindophenol as cosubstrate, at pH 7.5 and 25°C); Pseudomonas aeruginosa [Reis 2019]
- 106.7 mM-1 s-1 for 1,8-dihydroxy-9,10-anthraquinone (pH 7.0, 25°C); Escherichia coli [Valiauga 2017]
- 10909.1 mM-1 s-1 for 2-Hydroxy-1,4-naphthoquinone (pH 7.0, 25°C); Escherichia coli [Valiauga 2017]
- 1100 mM-1 s-1 for 5-hydroxy-1,4-naphthoquinone (with NADPH as cosubstrate, at pH 7.5 and 25°C); Pseudomonas aeruginosa [Reis 2019]
- 1250 mM-1 s-1 for 1,4-Naphthoquinone (with NADPH as cosubstrate, at pH 7.5 and 25°C); Pseudomonas aeruginosa [Reis 2019]
- 130 mM-1 s-1 for 2,3-dimethoxy-5-methyl-1,4-benzoquinone (with NADPH as cosubstrate, at pH 7.5 and 25°C); Pseudomonas aeruginosa [Reis 2019]
- 1300 mM-1 s-1 for NADPH (with 0.06 mM 2,6-dichlorophenolindophenol as cosubstrate, at pH 7.5 and 25°C); Pseudomonas aeruginosa [Reis 2019]
- 13333 mM-1 s-1 for 5,8-Dihydroxy-1,4-naphthoquinone (pH 7.0, 25°C); Escherichia coli [Valiauga 2017]
- 13750 mM-1 s-1 for 5-hydroxy-1,4-naphthoquinone (pH 7.0, 25°C); Escherichia coli [Valiauga 2017]
- 1393.9 mM-1 s-1 for 1,4-Naphthoquinone (pH 7.0, 25°C); Escherichia coli [Valiauga 2017]
- 16 mM-1 s-1 for 2,6-dimethoxy-1,4-benzoquinone (with NADPH as cosubstrate, at pH 7.5 and 25°C); Pseudomonas aeruginosa [Reis 2019]
- 18.9 mM-1 s-1 for 9,10-anthraquinone-2-sulfonic acid (pH 7.0, 25°C); Escherichia coli [Valiauga 2017]
- 2.1 mM-1 s-1 for 4-hydroxy-2-nonenal (pH 7, 25°C, wild-type); Homo sapiens [Porte 2011]
- 2.7 mM-1 s-1 for tetramethyl-1,4-benzoquinone (pH 7.0, 25°C); Escherichia coli [Valiauga 2017]
- 250 mM-1 s-1 for 1,4-benzoquinone (with NADPH as cosubstrate, at pH 7.5 and 25°C); Pseudomonas aeruginosa [Reis 2019]
- 262.5 mM-1 s-1 for riboflavin (pH 7.0, 25°C); Escherichia coli [Valiauga 2017]
- 276.9 mM-1 s-1 for 2-methyl-1,4-naphthoquinone (pH 7.0, 25°C); Escherichia coli [Valiauga 2017]
- 2772.7 mM-1 s-1 for 2,3-dichloro-1,4-naphthoquinone (pH 7.0, 25°C); Escherichia coli [Valiauga 2017]
- 30 mM-1 s-1 for 2,3,4,6-tetramethyl-1,4-benzoquinone (with NADPH as cosubstrate, at pH 7.5 and 25°C); Pseudomonas aeruginosa [Reis 2019]
- 300 mM-1 s-1 for 2-methyl-1,4-naphthoquinone (with NADPH as cosubstrate, at pH 7.5 and 25°C); Pseudomonas aeruginosa [Reis 2019]
- 3187.5 mM-1 s-1 for 2,6-dimethyl-1,4-benzoquinone (pH 7.0, 25°C); Escherichia coli [Valiauga 2017]
- 37.8 mM-1 s-1 for 9,10-phenanthrenequinone (pH 7.8, 25°C); Homo sapiens [Kim 2021]
- 4.6 mM-1 s-1 for 3-buten-2-one (pH 7, 25°C, mutant T59F); Homo sapiens [Porte 2011]
- 4.8 mM-1 s-1 for 3-buten-2-one (pH 7, 25°C, wild-type); Homo sapiens [Porte 2011]
- 50 mM-1 s-1 for NADH (with 0.06 mM 2,6-dichlorophenolindophenol as cosubstrate, at pH 7.5 and 25°C); Pseudomonas aeruginosa [Reis 2019]
- 50 mM-1 s-1 for NADH (with 0.08 mM 2,6-dichlorophenolindophenol as cosubstrate, at pH 7.5 and 25°C); Pseudomonas aeruginosa [Reis 2019]
- 5636.4 mM-1 s-1 for 1,4-benzoquinone (pH 7.0, 25°C); Escherichia coli [Valiauga 2017]
- 6750 mM-1 s-1 for 2-methyl-1,4-benzoquinone (pH 7.0, 25°C); Escherichia coli [Valiauga 2017]
- 8750 mM-1 s-1 for 2-hydroxy-3-methyl-1,4-naphthoquinone (pH 7.0, 25°C); Escherichia coli [Valiauga 2017]

Specific activity:
- 0.64 µmol/min/mg (substrate 9,10-phenanthrenequinone, pH 7.8, 25°C); Homo sapiens [Kim 2021]
- 14.8 µmol/min/mg (substrate menadione, pH 7.5, 25°C); Staphylococcus aureus [Maruyama 2003]
- 25.1 µmol/min/mg; Camelus dromedarius [Duhaiman 1995]
- 311 µmol/min/mg (substrate 9,10-phenanthrenequinone, pH 7.5, 25°C); Staphylococcus aureus [Maruyama 2003]
- 6 µmol/min/mg; Cavia porcellus [Rao 1992b]

Function:
- comparisons of the quantitative structure-activity relationships of single-electron reduction of quinones and nitroaromatic compounds by dehydrogenase (electron transferase) flavoenzymes, overview; Escherichia coli [Valiauga 2017]
- in silico structural model of ArsH reconstituted with FMN, overview; Synechocystis sp. [Hervas 2012]
- physiological function (ArsH plays a role in the response to oxidative stress caused by arsenite); Synechocystis sp. [Hervas 2012]
- physiological function (NfsA has potential applications in the biodegradation of nitroaromatic environment pollutants, e.g. explosives, and is also of interest for the anticancer strategy gene-directed enzyme prodrug therapy); Escherichia coli [Valiauga 2017]
- physiological function (enzyme is a flavoprotein with NADPH-dependent quinone reductase and nitroreductase activities); Giardia intestinalis [Mueller 2021]
- physiological function (yeast zeta-crystallin is a quinone oxidoreductase belonging to the zeta-crystallin family, with activity in the reduction of alkenal/alkenone compounds. The lack of Zta1 negatively affects the expression of a group of genes involved in amino acid biosynthesis. Zta1 participates in the post-transcriptional regulation of ARG4 expression by increasing the ARG4 mRNA half-life. Expression of the zeta-crystallin gene is itself regulated by nutrient availability through the general amino acid control and target of rapamycin pathways); Saccharomyces cerevisiae [Crosas 2015]

Expression:
- up-regulated (induced in presence of 9,10-phenanthrenequinone and by oxidative stress); Staphylococcus aureus [Maruyama 2003]

Localisation:
- not in nucleus; Homo sapiens [Porte 2009]
- cytoplasm; Trypanosoma cruzi, Homo sapiens [Uchiyama 2005, Porte 2009]
- cytoplasm (localizes in both cytoplasm and nucleus); Saccharomyces cerevisiae [Porte 2009]
- cytosol; Cavia porcellus [Rao 1997]
- cytosol (it is possible that Arabidopsis P1-ZCr functions as a quinone reductase in vivo. Possible substrate quinones are not abundant in the cytosol, but under severe stress the quinones might be liberated from the cell compartments where they are normally sequestered, as exemplified by the release of polyphenols from vacuoles and polyphenol oxidase from thylakoid lumen upon the disruption of cells. Quinone reduction would not lead to the radical chain reaction, because superoxide dismutase is ubiquitous in cells); Arabidopsis thaliana [Mano 2000]
- mitochondrion; Homo sapiens [Kim 2021]
- nucleus (localizes in both cytoplasm and nucleus); Saccharomyces cerevisiae [Porte 2009]
- soluble; Thermus thermophilus [Shimomura 2003]

Source tissue:
- amastigote (the enzyme is expressed throughout the Trypanosoma cruzi life cycle); Trypanosoma cruzi [Uchiyama 2005]
- epidermis (the gene for QR1 is isolated from an expressed sequence tag collection derived from the epidermis of a diploid Triticum monococcum L. 24 h after inoculation with the powdery mildew fungus Blumeria graminis EO Speer f. sp. tritici Em. Marchal. TmQR1 is repressed while TmQR2 is induced in the epidermis during powdery mildew infection); Triticum monococcum [Greenshields 2005]
- epimastigote (the enzyme is expressed throughout the Trypanosoma cruzi life cycle); Trypanosoma cruzi [Uchiyama 2005]
- HeLa cell; Homo sapiens [Porte 2009]
- hepatocyte (primary hepatocyte); Rattus norvegicus [Shukla 2020]
- kidney (the concentration of zeta crystallin for the cataract phenotype is approximately half that present in tissue from normal control animals); Cavia porcellus [Huang 1990]
- lens; Cavia porcellus, Camelus dromedarius, Bos taurus, Homo sapiens, Saccharomyces cerevisiae, Camelus sp. [Rao 1992a, Duhaiman 1996a, Duhaiman 1996b, Duhaiman 1996c, Abdulaziz 1997, Rabbani 1998, Duhaiman 1996d, Duhaiman 1996e, Rao 1997, Fernandez 2007, Mano 2000, Alharbi 2014]
- lens (cortex); Camelus dromedarius [Duhaiman 1995]
- lens (in animals homozygous for the cataract phenotype the normal zeta-crystallin polypeptide is absent from the lens); Cavia porcellus [Huang 1990]
- liver; Cavia porcellus, Homo sapiens [Rao 1992b]
- liver (the concentration of zeta crystallin for the cataract phenotype is approximately half that present in tissue from normal control animals); Cavia porcellus [Huang 1990]
- MCF-7 cell; Homo sapiens [Nutter 1992]
- trypomastigote (the enzyme is expressed throughout the Trypanosoma cruzi life cycle); Trypanosoma cruzi [Uchiyama 2005]

Enzyme: EC 1.6.5.5: NADPH:quinone reductase.

References:
[Rao 1992a] Rao, P.V.; Krishna, C.M.; Zigler, J.S. Identification and characterization of the enzymatic activity of zeta-Crystallin from guinea pig lens (1992), J. Biol. Chem., 267, 96-102.
[Duhaiman 1996a] Duhaiman, A.S.; Rabbani, N. Involvement of a disulfide bridge in catalytic activity of camel lens zeta-crystallin (1996), Biochem. Biophys. Res. Commun., 221, 229-233.
[Duhaiman 1995] Duhaiman, A.S.; Rabbani, N.; AlJafari, A.A.; Alhomida, A.S. Purification and characterization of zeta-crystallin from the camel lens (1995), Biochem. Biophys. Res. Commun., 215, 632-640.
[Duhaiman 1996b] Duhaiman, A.S. Inhibition of camel lens zeta-crystallin/NADPH:quinone oxidoreductase activity by cibacron blue (1996), J. Enzyme Inhib., 10, 263-269.
[Duhaiman 1996c] Duhaiman, A.S. Camel lens zeta-crystallin kinetics and its inhibition by dicoumarol (1996), Biochem. Mol. Biol. Int., 38, 251-258.
[Abdulaziz 1997] Abdulaziz, A.A A.; Riskuwa, A.S.; Duhaiman, A.S. Inhibition of camel lens zeta-crystallin/NADPH:quinone oxidoreductase activity by chloranilic acid (1997), Biochem. Mol. Biol. Int., 41, 415-421.
[Rao 1992b] Rao, P.V.; Zigler, J.S. Purification and characterization of zeta-crystallin/quinone reductase from guinea pig liver (1992), Biochim. Biophys. Acta, 1117, 315-320.
[Rabbani 1998] Rabbani, N.; Duhaiman, A.S. Inhibition of camel lens zeta-crystallin/NADPH:quinone oxidoreductase by pyridoxal-5'-phosphate (1998), Biochim. Biophys. Acta, 1388, 175-180.
[Duhaiman 1996d] Duhaiman, A.S. Inhibition of zeta-crystallin by coumarins: a structure-activity study (1996), J. Protein Chem., 15, 261-264.
[Duhaiman 1996e] Duhaiman, A.S. Kinetic properties of camel lens zeta-crystallin (1996), Int. J. Biochem. Cell Biol., 28, 1163-1168.
[Rao 1997] Rao, P.V.; Gonzalez, P.; Persson, B.; Jornvall, H.; Garland, D.; Zigler, J.S. Guinea pig and bovine zeta-crystallins have distinct functional characteristics highlighting replacements in otherwise similar structures (1997), Biochemistry, 36, 5353-5362.
[Shimomura 2003] Shimomura, Y.; Kakuta, Y.; Fukuyama, K. Crystal structures of the quinone oxidoreductase from Thermus thermophilus HB8 and its complex with NADPH: Implication for NADPH and substrate recognition (2003), J. Bacteriol., 185, 4211-4218.
[Uchiyama 2005] Uchiyama, N.; Kabututu, Z.; Kubata, B.K.; Kiuchi, F.; Ito, M.; Nakajima-Shimada, J.; Aoki, T.; Ohkubo, K.; Fukuzumi, S.; Martin, S.K.; Honda, G.; Urade, Y. Antichagasic activity of komaroviquinone is due to generation of reactive oxygen species catalyzed by Trypanosoma cruzi old yellow enzyme (2005), Antimicrob. Agents Chemother., 49, 5123-5126.
[Greenshields 2005] Greenshields, D.L.; Liu, G.; Selvaraj, G.; Wei, Y. Differential regulation of wheat quinone reductases in response to powdery mildew infection (2005), Planta, 222, 867-875.
[Fernandez 2007] Fernandez, M.R.; Porte, S.; Crosas, E.; Barbera, N.; Farres, J.; Biosca, J.A.; Pares, X. Human and yeast zeta-crystallins bind AU-rich elements in RNA (2007), Cell. Mol. Life Sci., 64, 1419-1427.
[Porte 2009] Porte, S.; Crosas, E.; Yakovtseva, E.; Biosca, J.A.; Farres, J.; Fernandez, M.R.; Pares, X. MDR quinone oxidoreductases: the human and yeast zeta-crystallins (2009), Chem. Biol. Interact., 178, 288-294.
[Mano 2000] Mano, J.; Babiychuk, E.; Belles-Boix, E.; Hiratake, J.; Kimura, A.; Inze, D.; Kushnir, S.; Asada, K. A novel NADPH:diamide oxidoreductase activity in Arabidopsis thaliana P1 zeta-crystallin (2000), Eur. J. Biochem., 267, 3661-3671.
[Huang 1990] Huang, Q.L.; Du, X.Y.; Stone, S.H.; Amsbaugh, D.F.; Datiles, M.; Hu, T.S.; Zigler, J.S. Association of hereditary cataracts in strain 13/N guinea-pigs with mutation of the gene for zeta-crystallin (1990), Exp. Eye Res., 50, 317-325.
[Nutter 1992] Nutter, L.M.; Ngo, E.O.; Fisher, G.R.; Gutierrez, P.L. DNA strand scission and free radical production in menadione-treated cells. Correlation with cytotoxicity and role of NADPH quinone acceptor oxidoreductase (1992), J. Biol. Chem., 267, 2474-2479.
[Maruyama 2003] Maruyama, A.; Kumagai, Y.; Morikawa, K.; Taguchi, K.; Hayashi, H.; Ohta, T. Oxidative-stress-inducible qorA encodes an NADPH-dependent quinone oxidoreductase catalysing a one-electron reduction in Staphylococcus aureus (2003), Microbiology, 149, 389-398.
[Hervas 2012] Hervas, M.; Lopez-Maury, L.; Leon, P.; Sanchez-Riego, A.M.; Florencio, F.J.; Navarro, J.A. ArsH from the cyanobacterium Synechocystis sp. PCC 6803 is an efficient NADPH-dependent quinone reductase (2012), Biochemistry, 51, 1178-1187.
[Porte 2011] Porte, S.; Moeini, A.; Reche, I.; Shafqat, N.; Oppermann, U.; Farres, J.; Pares, X. Kinetic and structural evidence of the alkenal/one reductase specificity of human zeta-crystallin (2011), Cell. Mol. Life Sci., 68, 1065-1077.
[Valiauga 2017] Valiauga, B.; Williams, E.M.; Ackerley, D.F.; Cenas, N. Reduction of quinones and nitroaromatic compounds by Escherichia coli nitroreductase A (NfsA) Characterization of kinetics and substrate specificity (2017), Arch. Biochem. Biophys., 614, 14-22 .
[Alharbi 2014] Alharbi, I.; Khan, M.; Rabbani, N.; Al-Senaidy, A.; Ismael, M.; Ayoub, M. Inhibition of NADPH quinone oxidoreductase activity of camel lens zeta-crystallin by colchicine (2014), Curr. Enzyme Inhib., 10, 137-142 .
[Crosas 2015] Crosas, E.; Sumoy, L.; Gonzalez, E.; Diaz, M.; Bartolome, S.; Farres, J.; Pares, X.; Biosca, J.A.; Fernandez, M.R. The yeast zeta-crystallin/NADPH quinone oxidoreductase (Zta1p) is under nutritional control by the target of rapamycin pathway and is involved in the regulation of argininosuccinate lyase mRNA half-life (2015), FEBS J., 282, 1953-1964 .
[Reis 2019] Reis, R.A.G.; Salvi, F.; Williams, I.; Gadda, G. Kinetic investigation of a presumed nitronate monooxygenase from Pseudomonas aeruginosa PAO1 establishes a new class of NAD(P)H quinone reductases (2019), Biochemistry, 58, 2594-2607 .
[Mueller 2021] Mueller, J.; Heller, M.; Uldry, A.C.; Braga, S.; Mueller, N. Nitroreductase activites in Giardia lamblia ORF 17150 encodes a quinone reductase with nitroreductase activity (2021), Pathogens, 10, 129 .
[Kim 2021] Kim, S.; Mori, T.; Chek, M.; Furuya, S.; Matsumoto, K.; Yajima, T.; Ogura, T.; Hakoshima, T. Structural insights into vesicle amine transport-1 (VAT-1) as a member of the NADPH-dependent quinone oxidoreductase family (2021), Sci. Rep., 11, 2120 .
[Shukla 2020] Shukla, V.; Asthana, S.; Yadav, S.; Rajput, V.S.; Tripathi, A. Emodin inhibited NADPH-quinone reductase competitively and induced cytotoxicity in rat primary hepatocytes (2020), Toxicon, 188, 117-121 .